1,2,3,4-tetrahydroisoquinoline
Mus musculus, Comparative Toxicogenomics Database, MeSH C014843

Interactions in context:
- 1,2,3,4-tetrahydroisoquinoline binds to and results in increased activity of AHR protein (PMID 11790108)
